Kpna6 (MGI:MGI:1100836)
GO-CAM causal activity model. Organism: Mus musculus.

Annotated activities:
- Kpna6 acts causally upstream of or within positive regulation of cytokine production involved in inflammatory response (occurs in lung) [PMID 28189564]
- Kpna6 acts causally upstream of or within positive regulation of transcription by RNA polymerase II [PMID 21479251]
- Kpna6 acts causally upstream of or within symbiont-mediated perturbation of host defenses [PMID 28189564]
- Kpna6 acts causally upstream of or within positive regulation of viral life cycle [PMID 28189564]
- Kpna6 acts causally upstream of or within viral genome replication [PMID 28189564]
- Kpna6 acts causally upstream of or within protein import into nucleus [PMID 15689618]
- Kpna6 acts causally upstream of or within maternal process involved in female pregnancy [PMID 21479251]
- Kpna6 acts causally upstream of or within positive regulation of viral life cycle (occurs in lung) [PMID 28189564]
- Kpna6 acts causally upstream of or within entry of viral genome into host nucleus through nuclear pore complex via importin [PMID 28189564]
- Kpna6 has nuclear import signal receptor activity [PMID 15689618]
- Kpna6 has protein binding; input Cry2 [PMID 15689618]